RHEA:12060: 6 malonyl-CoA + acetyl-CoA + 5 H(+) = 3,6,7,9-tetrahydroxy-3-methyl-2,3-dihydro-1H-naphtho[2,1-b]pyran-1-one + 6 CO2 + 7 CoA + H2O

Left side:
- 6 x malonyl-CoA [malonyl-CoA(5−)]: CHEBI:57384; formula C24H33N7O19P3S, charge -5; SMILES CC(C)(COP(=O)([O-])OP(=O)([O-])OC[C@H]1O[C@@H](n2cnc3c(N)ncnc32)[C@H](O)[C@@H]1OP(=O)([O-])[O-])[C@@H](O)C(=O)NCCC(=O)NCCSC(=O)CC(=O)[O-]
- acetyl-CoA [acetyl-CoA(4−)]: CHEBI:57288; formula C23H34N7O17P3S, charge -4; SMILES CC(=O)SCCNC(=O)CCNC(=O)[C@H](O)C(C)(C)COP(=O)([O-])OP(=O)([O-])OC[C@H]1O[C@@H](n2cnc3c(N)ncnc32)[C@H](O)[C@@H]1OP(=O)([O-])[O-]
- 5 x H(+) [hydron]: CHEBI:15378; formula H, charge 1; SMILES [H+]
Right side:
- 3,6,7,9-tetrahydroxy-3-methyl-2,3-dihydro-1H-naphtho[2,1-b]pyran-1-one [3,6,7,9-tetrahydroxy-3-methyl-2,3-dihydro-1H-naphtho[2,1-b]pyran-1-one(1−)]: CHEBI:142802; formula C14H11O6, charge -1; SMILES CC1(O)CC(=O)c2c(cc([O-])c3c(O)cc(O)cc23)O1
- H2O [water]: CHEBI:15377; formula H2O, charge 0; SMILES O
- 6 x CO2 [carbon dioxide]: CHEBI:16526; formula CO2, charge 0; SMILES O=C=O
- 7 x CoA [coenzyme A(4−)]: CHEBI:57287; formula C21H32N7O16P3S, charge -4; SMILES CC(C)(COP(=O)([O-])OP(=O)([O-])OC[C@H]1O[C@@H](n2cnc3c(N)ncnc32)[C@H](O)[C@@H]1OP(=O)([O-])[O-])[C@@H](O)C(=O)NCCC(=O)NCCS
Reaction SMILES (left to right): CC(C)(COP(=O)([O-])OP(=O)([O-])OC[C@H]1O[C@@H](N2C=NC3=C2N=CN=C3N)[C@H](O)[C@@H]1OP(=O)([O-])[O-])[C@@H](O)C(=O)NCCC(=O)NCCSC(=O)CC(=O)[O-].CC(C)(COP(=O)([O-])OP(=O)([O-])OC[C@H]1O[C@@H](N2C=NC3=C2N=CN=C3N)[C@H](O)[C@@H]1OP(=O)([O-])[O-])[C@@H](O)C(=O)NCCC(=O)NCCSC(=O)CC(=O)[O-].CC(C)(COP(=O)([O-])OP(=O)([O-])OC[C@H]1O[C@@H](N2C=NC3=C2N=CN=C3N)[C@H](O)[C@@H]1OP(=O)([O-])[O-])[C@@H](O)C(=O)NCCC(=O)NCCSC(=O)CC(=O)[O-].CC(C)(COP(=O)([O-])OP(=O)([O-])OC[C@H]1O[C@@H](N2C=NC3=C2N=CN=C3N)[C@H](O)[C@@H]1OP(=O)([O-])[O-])[C@@H](O)C(=O)NCCC(=O)NCCSC(=O)CC(=O)[O-].CC(C)(COP(=O)([O-])OP(=O)([O-])OC[C@H]1O[C@@H](N2C=NC3=C2N=CN=C3N)[C@H](O)[C@@H]1OP(=O)([O-])[O-])[C@@H](O)C(=O)NCCC(=O)NCCSC(=O)CC(=O)[O-].CC(C)(COP(=O)([O-])OP(=O)([O-])OC[C@H]1O[C@@H](N2C=NC3=C2N=CN=C3N)[C@H](O)[C@@H]1OP(=O)([O-])[O-])[C@@H](O)C(=O)NCCC(=O)NCCSC(=O)CC(=O)[O-].CC(=O)SCCNC(=O)CCNC(=O)[C@H](O)C(C)(C)COP(=O)([O-])OP(=O)([O-])OC[C@H]1O[C@@H](N2C=NC3=C2N=CN=C3N)[C@H](O)[C@@H]1OP(=O)([O-])[O-].[H+].[H+].[H+].[H+].[H+]>>CC1(O)CC(=O)C2=C(C=C([O-])C3=C2C=C(O)C=C3O)O1.O=C=O.O=C=O.O=C=O.O=C=O.O=C=O.O=C=O.CC(C)(COP(=O)([O-])OP(=O)([O-])OC[C@H]1O[C@@H](N2C=NC3=C2N=CN=C3N)[C@H](O)[C@@H]1OP(=O)([O-])[O-])[C@@H](O)C(=O)NCCC(=O)NCCS.CC(C)(COP(=O)([O-])OP(=O)([O-])OC[C@H]1O[C@@H](N2C=NC3=C2N=CN=C3N)[C@H](O)[C@@H]1OP(=O)([O-])[O-])[C@@H](O)C(=O)NCCC(=O)NCCS.CC(C)(COP(=O)([O-])OP(=O)([O-])OC[C@H]1O[C@@H](N2C=NC3=C2N=CN=C3N)[C@H](O)[C@@H]1OP(=O)([O-])[O-])[C@@H](O)C(=O)NCCC(=O)NCCS.CC(C)(COP(=O)([O-])OP(=O)([O-])OC[C@H]1O[C@@H](N2C=NC3=C2N=CN=C3N)[C@H](O)[C@@H]1OP(=O)([O-])[O-])[C@@H](O)C(=O)NCCC(=O)NCCS.CC(C)(COP(=O)([O-])OP(=O)([O-])OC[C@H]1O[C@@H](N2C=NC3=C2N=CN=C3N)[C@H](O)[C@@H]1OP(=O)([O-])[O-])[C@@H](O)C(=O)NCCC(=O)NCCS.CC(C)(COP(=O)([O-])OP(=O)([O-])OC[C@H]1O[C@@H](N2C=NC3=C2N=CN=C3N)[C@H](O)[C@@H]1OP(=O)([O-])[O-])[C@@H](O)C(=O)NCCC(=O)NCCS.CC(C)(COP(=O)([O-])OP(=O)([O-])OC[C@H]1O[C@@H](N2C=NC3=C2N=CN=C3N)[C@H](O)[C@@H]1OP(=O)([O-])[O-])[C@@H](O)C(=O)NCCC(=O)NCCS.[H]O[H]
Status: approved, chemically balanced.
Cross-references: MetaCyc RXN-16920; MetaCyc PEPTIDYLTRANSFERASE-RXN; KEGG R04685

Enzymes curated in Swiss-Prot (1 proteins, 1 organisms):
- Penicillium herquei: phnA, Non-reducing polyketide synthase phnA (A0A142C799; physiological direction left-to-right; experimental; PMID:26978228, PMID:28240554)

Literature: PMID:26978228, PMID:16879655, PMID:15809006
